The pathway for de novo biosynthesis of thiamine in the archaeon Haloferax volcanii is an apparent hybrid of bacterial and yeast pathways
Conserved active site cysteine residue of archaeal THI4 homolog is essential for thiamine biosynthesis in Haloferax volcanii. Sungmin Hwang, et al. BMC Microbiol. 2014;14:260. PMC4215014, Figure 6

The pathway for de novo biosynthesis of thiamine in the archaeon Haloferax volcanii is an apparent hybrid of bacterial and yeast pathways. Yeast and bacterial like steps are shaded by purple and blue, respectively, with associated enzymes of thiamine biosynthetic indicated in text with similar color coding. Hfx. volcanii homologs are indicated by gene locus tag in green. Question mark (?) designated enzyme is yet unassigned. THI4-SH specifies the catalytic cysteine side chain. THI4-C = CH indicates the dehydroalanine form of the enzyme after sulfur transfer. The sulfur atom associated with formation of the thiazole ring is highlighted in red. In the Hfx. volcanii model for thiamine biosynthesis, the thiazole moiety of thiamine (4-methyl-5-(β-hydroxyethyl)thiazole phosphate; HET-P or THZ-P) is generated by a yeast-like mechanism. HvThi4 (HVO_0665) converts nicotinamide adenine dinucleotide (NAD) and glycine to ADP-thiazole (ADT), which predicted to be hydrolyzed to THZ-P by a yet to be identified NUDIX-type hydrolase []. The remaining steps of thiamine biosynthesis are related to bacterial systems. In particular, the PurM-like AIR synthetase HVO_1557 is predicted to form 5-amino-1-(5-phospho-D-ribosyl)imidazole (synonym 5-aminoimidazole ribotide; AIR), which serves as a substrate for a ThiC-like S-adenosyl-methionine (SAM)-dependent HMP-P synthase (HVO_2154) in the generation of 4-amino-hydroxymethyl-2-methylpyrimidine phosphate (HMP-P). Once generated, HMP-P is phosphorylated by a bacterial ThiD-type HMP-P kinase (HVO_2666) which is also conserved in the N-terminal domains (Ntd) of yeast THI20 and THI21. Thiamine-phosphate synthase homologs of the ThiE-type (HVO_2668) and ThiN-type (HVO_0662) are predicted to condense THZ-P with HMP-PP to form thiamine monophosphate (TMP). TMP is then phosphorylated to TPP by a proposed bacterial ThiL-type thiamine-monophosphate kinase (HVO_1861).
